Acetogenesis
Acetobacterium woodii pathway, WikiPathways WP5019
Classified as: classic metabolic pathway; carbon fixation pathway

Acetogenesis from H₂ and CO₂ in Acetobacterium woodii, based on Figure 3 from Diender et al (2015) PMID:[26635746]. This pathway model shows both proposed theoretical pathways of CO conversion to acetate, as well as the acetogenic metabolism driven by CO co-fermented with formate. Two large complexes are involved in this process (top right corner): 1. the RnF complex (sodium ion transport outside of the cell membrane) 2. the ATPase complex (sodium ion translocation to inner cell membrane).

How the pathway is wired (the order is not curated; it follows the arrows of the diagram):
1. carbon dioxide + dihydrogen => formate + hydron (catalysed by FdhF1:HycB1:HycB3:HydA2 complex, HycB2:FdhF2:HycB3:HydA2 complex)
2. formate + ATP + Tetrahydrofolate => 10-Formyltetrahydrofolate + hydrogenphosphate + ADP (catalysed by Fhs1)
3. 10-Formyltetrahydrofolate => 5,10-Methenyltetrahydrofolate (also taking part, side not shown in the drawing: dihydrogen; catalysed by FchA)
4. 5,10-Methenyltetrahydrofolate + NADH => 5,10-Methylenetetrahydrofolate + NAD(1-) (catalysed by FolD)
5. 5,10-Methylenetetrahydrofolate + NADH => 5-Methyltetrahydrofolate + NAD(1-)
6. 5-Methyltetrahydrofolate => methyl + Tetrahydrofolate (with Co(I) corrinoid Fe-S protein (AcsD:AcsC complex); catalysed by AcsE)
7. methyl binds Co(III) corrinoid Fe-S protein (AcsD:AcsC complex)
8. dihydrogen => hydron (catalysed by HydA1)
9. NAD(1-) => NADH (catalysed by HydB)
10. Oxidised ferredoxin => Reduced ferredoxin (catalysed by HydB)
11. carbon dioxide + Reduced ferredoxin => carbon monooxide + Oxidised ferredoxin (catalysed by AcsA; Rhea 21040)
12. carbon monooxide + HSCoA + methyl => acetyl-CoA + Co(I) corrinoid Fe-S protein (AcsD:AcsC complex) (catalysed by AcsB1)
13. acetyl-CoA + hydrogenphosphate => acetyl-phosphate + HSCoA (catalysed by Pta; Rhea 19521)
14. acetyl-phosphate + ADP => acetate + ATP (catalysed by AckA; Rhea 11352)

Also drawn, without a connecting line: RnfC2:MetF:RnfG:RnfD:RnfA:RnfB:RnfE complex; RnfG:RnfC:RnfD:RnfA:RnfB:RnfE complex; MetV:MetF complex; AtpE (atpE1):AtpB:AtpH:AtpF:AtpD:AtpC:AtpG:AtpA complex

Members (37): metV, rnfG, fdhF1, rnfC, fhs1, rnfC2, rnfD, metF, hycB2, rnfA, rnfB, hycB1, rnfE, hydD, acsA, hydA1, hycB3, atpE1, hydA2, hydB, hydC, fdhF2, atpB, atpH, atpF, atpD, atpC, atpG, atpA, folD, fchA, acsE, acsD, acsC, acsB1, pta, ackA

Compounds: formate, ATP, hydron, 5-Methyltetrahydrofolate, HSCoA, ADP, 5,10-Methylenetetrahydrofolate, dihydrogen, acetate, carbon dioxide, carbon monooxide, methyl, 5,10-Methenyltetrahydrofolate, 10-Formyltetrahydrofolate, Tetrahydrofolate, hydrogenphosphate, acetyl-CoA, NADH, NAD(1-), Oxidised ferredoxin, Reduced ferredoxin, acetyl-phosphate

Notes on components:
- Fhs1: Formate--tetrahydrofolate ligase
- AcsA: CO dehydrogenase
- AtpH: Subunit delta
- AtpC: Subunit epsilon
- AtpG: Subunit gamma
- AtpA: Subunit alpha
- FchA: Methenyl-THF cyclohydrolase
- AcsE: Methyl-transferase
- AcsD: Small subunit
- AcsC: Large subunit
- AcsB1: Acetyl-CoA synthase
- AckA: acetate kinase
References:
- Diender M et al. (2015) Pathways and Bioenergetics of Anaerobic Carbon Monoxide Fermentation. Front Microbiol. PMID 26635746